References for The Electroporation-induced Pore (EiP) Family (TC 1.O.2)

Batista Napotnik, T. and D. Miklavčič. (2021). Pulse Duration Dependent Asymmetry in Molecular Transmembrane Transport Due to Electroporation in H9c2 Rat Cardiac Myoblast Cells In Vitro. Molecules 26:.
Batista Napotnik, T., B. Kos, T. Jarm, D. Miklavčič, R.P. O''Connor, and L. Rems. (2024). Genetically engineered HEK cells as a valuable tool for studying electroporation in excitable cells. Sci Rep 14: 720.
Cheek, E.R. and V.G. Fast. (2004). Nonlinear changes of transmembrane potential during electrical shocks: role of membrane electroporation. Circ Res 94: 208-214.
Chen, C., S.W. Smye, M.P. Robinson, and J.A. Evans. (2006). Membrane electroporation theories: a review. Med Biol Eng Comput 44: 5-14.
Chiapperino, M.A., L. Mescia, P. Bia, B. Staresinic, M. Cemazar, V. Novickij, A. Tabasnikov, S. Smith, J. Dermol-Cerne, and D. Miklavcic. (2020). Experimental and Numerical Study of Electroporation Induced by Long Monopolar and Short Bipolar Pulses on Realistic 3D Irregularly Shaped Cells. IEEE Trans Biomed Eng 67: 2781-2788.
Cui, Y., T. Zhao, H. Wang, X. Wang, D. Wang, and Y. Zhang. (2023). Molecular dynamics simulation of the transmembrane transport process of reactive species under the synergistic effect of plasma oxidation and an electric field. Free Radic Biol Med 208: 372-383. [Epub: Ahead of Print]
El-Beyrouthy, J., M.M. Makhoul-Mansour, and E.C. Freeman. (2022). Studying the Mechanics of Membrane Permeabilization through Mechanoelectricity. ACS Appl Mater Interfaces. [Epub: Ahead of Print]
Giardino, R., M. Fini, V. Bonazzi, R. Cadossi, A. Nicolini, and A. Carpi. (2006). Electrochemotherapy a novel approach to the treatment of metastatic nodules on the skin and subcutaneous tissues. Biomed Pharmacother 60: 458-462.
Guo, F., K. Qian, L. Zhang, X. Liu, and H. Peng. (2021). Multiphysics modelling of electroporation under uni- or bipolar nanosecond pulse sequences. Bioelectrochemistry 141: 107878.
Kasparyan, G. and J.S. Hub. (2023). Equivalence of Charge Imbalance and External Electric Fields during Free Energy Calculations of Membrane Electroporation. J Chem Theory Comput 19: 2676-2683.
Kirsch, S.A. and R.A. Böckmann. (2016). Membrane pore formation in atomistic and coarse-grained simulations. Biochim. Biophys. Acta. 1858: 2266-2277.
Kotnik, T., L. Rems, M. Tarek, and D. Miklavčič. (2019). Membrane Electroporation and Electropermeabilization: Mechanisms and Models. Annu Rev Biophys. [Epub: Ahead of Print]
Leomil, F.S.C., M. Stephan, S. Pramanik, K.A. Riske, and R. Dimova. (2024). Bilayer Charge Asymmetry and Oil Residues Destabilize Membranes upon Poration. Langmuir 40: 4719-4731.
Mou, Q., Y. Bai, M. Xu, D. Lv, J. Deng, N. Hu, and J. Yang. (2023). Microarray Chip and Method for Simultaneous and Highly Consistent Electroporation of Multiple Cells of Different Sizes. Anal Chem 95: 8533-8540.
Navickaite, D., P. Ruzgys, V. Novickij, M. Jakutaviciute, M. Maciulevicius, R. Sinceviciute, and S. Satkauskas. (2020). Extracellular-Ca-Induced Decrease in Small Molecule Electrotransfer Efficiency: Comparison between Microsecond and Nanosecond Electric Pulses. Pharmaceutics 12:.
Pan, J., C.L. Chiang, X. Wang, P. Bertani, Y. Ma, J. Cheng, V. Talesara, L.J. Lee, and W. Lu. (2023). Cell membrane damage and cargo delivery in nano-electroporation. Nanoscale 15: 4080-4089.
Qian, K., Y. Wang, Y. Lei, Q. Yang, and C. Yao. (2023). An experimental and theoretical study on cell swelling for osmotic imbalance induced by electroporation. Bioelectrochemistry 157: 108637. [Epub: Ahead of Print]
Rems, L., M.A. Kasimova, I. Testa, and L. Delemotte. (2020). Pulsed Electric Fields Can Create Pores in the Voltage Sensors of Voltage-Gated Ion Channels. Biophys. J. [Epub: Ahead of Print]
Rems, L., X. Tang, F. Zhao, S. Pérez-Conesa, I. Testa, and L. Delemotte. (2022). Identification of electroporation sites in the complex lipid organization of the plasma membrane. Elife 11:.
Scuderi, M., J. Dermol-Černe, C. Amaral da Silva, A. Muralidharan, P.E. Boukany, and L. Rems. (2022). Models of electroporation and the associated transmembrane molecular transport should be revisited. Bioelectrochemistry 147: 108216.
Scuderi, M., J. Dermol-Černe, T. Batista Napotnik, S. Chaigne, O. Bernus, D. Benoist, D.C. Sigg, L. Rems, and D. Miklavčič. (2023). Characterization of Experimentally Observed Complex Interplay between Pulse Duration, Electrical Field Strength, and Cell Orientation on Electroporation Outcome Using a Time-Dependent Nonlinear Numerical Model. Biomolecules 13:.
Sherif, S., Y.H. Ghallab, and Y. Ismail. (2022). Theoretical analysis for the fluctuation in the electric parameters of the electroporated cells before and during the electrofusion. Med Biol Eng Comput. [Epub: Ahead of Print]
Sweeney, D.C. and R.V. Davalos. (2018). Discontinuous Galerkin Model of Cellular Electroporation. Conf Proc IEEE Eng Med Biol Soc 2018: 5850-5853.
Tarek, M. (2005). Membrane electroporation: a molecular dynamics simulation. Biophys. J. 88: 4045-4053.
Vasilkoski, Z., A.T. Esser, T.R. Gowrishankar, and J.C. Weaver. (2006). Membrane electroporation: The absolute rate equation and nanosecond time scale pore creation. Phys Rev E Stat Nonlin Soft Matter Phys 74: 021904.
Vindiš, T., A. Blažič, D. Khayyat, T. Potočnik, S. Sachdev, and L. Rems. (2022). Gene Electrotransfer into Mammalian Cells Using Commercial Cell Culture Inserts with Porous Substrate. Pharmaceutics 14:.
Wang, M., O. Orwar, J. Olofsson, and S.G. Weber. (2010). Single-cell electroporation. Anal Bioanal Chem 397: 3235-3248.
Zu, Y., X. Liu, A.Y. Chang, and S. Wang. (2019). Flow micropillar array electroporation to enhance size specific transfection to a large population of cells. Bioelectrochemistry 132: 107417. [Epub: Ahead of Print]